Complex: Succinyl-CoA synthetase, GDP-forming
Organism: Mus musculus
Source: CORUM 5.0

Subunits:
- Suclg1
- Suclg2